Toward better understanding of the mechanism of this hydroarylation reaction, the kinetic isotope effect studies were performed
PMC2760854
